Organism: actinobacillus succinogenes 130Z
Category: Metabolic

## Compounds and other labels in the diagram
D-Glucose; Glucose 6-phosphate; Phosphate; tRNA(Ala); Water

Pathway: Central Carbon Metabolism 1594740445 (PW123987)